TFPI2 in pregnancy-induced hypertension, diabetes, and atherosclerosis
Reassessing the Role of Tissue Factor Pathway Inhibitor 2 in Neoplastic and Non-Neoplastic Lesions. Hiroshi Kobayashi, et al. Cancers (Basel). 2025 May;17(9). PMC12071115, F5

The role of TFPI2 in pregnancy-induced hypertension, diabetes, and atherosclerosis. TFPI2 orchestrates extracellular matrix (ECM) remodeling, tissue regeneration, angiogenesis, and immune modulation. The preservation or disturbance of cellular homeostasis through inflammatory processes may result in TFPI2 dysregulation, thereby contributing to the onset and progression of diabetes, atherosclerosis, and pregnancy-induced hypertension. Superscript arrows represent the upregulation of each factor or the activation of pathological or functional processes, whereas subscript arrows denote downregulation or functional inhibition. DNMT1, DNA methyltransferase 1; ERK, extracellular signal-regulated kinase; EZH1, enhancer of zeste 1 polycomb repressive complex 2 subunit; H3K27me3, tri-methylation at lysine 27 of histone H3; IL-1, interleukin-1; MAPK, mitogen-activated protein kinase; MMP, matrix metalloproteinase; MΦ, macrophage; PI3K, phosphatidylinositol-3-kinase; PPARγ, peroxisome proliferator-activated receptor gamma; TFPI2, tissue factor pathway inhibitor 2; TGF-β, transforming growth factor-beta; TNF-α, tumor necrosis factor-alfa; VEC, vascular endothelial cells; VEGFR, vascular endothelial growth factor receptor; VSMC, vascular smooth muscle cells

Text mining of the figure suggests these Homo sapiens genes: TNF, EZH1, DNMT1
